SND1 (staphylococcal nuclease and tudor domain containing 1)
Homo sapiens, OmniPath curated transcription factor targets

Targets, with the resources that list them (1):
- AGTR1 (angiotensin II receptor type 1): CollecTRI, TRRUST; PMID 18603592
